Reaction: 3-Fluoropyruvate <-> 3-Fluoropyruvate (SABIO-RK)

Mus musculus: enzyme, Slc16a1 (P53986). Source: The kinetics, substrate and inhibitor specificity of the lactate transporter of Ehrlich-Lettre tumour cells studied with the intracellular pH indicator BCECF (PMID 7818477).
  - 3-Fluoropyruvate => 3-Fluoropyruvate; tissue Ehrlich ascites tumor cell; pH 7.4, 25 °C; rate const. 0.005367 ± 0.002867 s^-1, Km(3-Fluoropyruvate) 0.00895 ± 0.00041 M, Vmax 0.00032 ± 4.4e-05 M s^-1, concentration(3-Fluoropyruvate) 0.0005 to 0.01 M